Proposed model of GSK3 activation by amyloidB protein in AD
GSK3 Function in the Brain during Development, Neuronal Plasticity, and Neurodegeneration. Pamela Salcedo-Tello, et al. Int J Alzheimers Dis. 2011;2011:189728. PMC3109514, F4

Proposed model of GSK3 activation by amyloid-β protein in AD. Amyloid-β oligomers bind to the insulin receptor and inhibit PI3K/Akt pathway, and Akt is unable to phosphorylate and inactivate GSK3. Aβ also induces the expression of DKK1, which internalizes LRP6 receptor and inhibits Wnt signaling leading to GSK3 activation. Aβ can bind to Frizzled receptor (FzR) and inactivate Wnt signaling as well. ApoE also inhibits this signaling pathway and activates GSK3. Tau hyperphosphorylation and NFT formation may result from GSK3 overactivation.
